Operon: yjaH
Species: Escherichia coli K-12 MG1655
Database: RegulonDB 14.5
Location: 4200566-4201261, forward strand
Promoter sequences: the transcription start is the capital letter

Genes in order:
1. yjaH (b4001): DUF1481 domain-containing protein YjaH

Transcription units:
- yjaH; activated by Nac. Unrated evidence.
